Bordbar2011_TissueSpecific-Hepatocyte_MetabolicNetwork (BioModels MODEL1111070001): Other
Organism: Homo sapiens
10 reactions and 17 genes.

1. ATP maintenance requirment (ATPM), EC 3.6.1.15, 3.6.1.3, 3.6.1.5
   ATP + H2O -> ADP + H+ + Phosphate  (cytoplasm)

2. ATPase, cytosolic (ATPSb)
   ATP [cytoplasm] + H2O [cytoplasm] -> H+ [blood] + ADP [cytoplasm] + Phosphate [cytoplasm]

3. catalase (CAT), EC 1.11.1.21, 1.11.1.6
   2 Hydrogen peroxide -> 2 H2O + O2  (cytoplasm)

4. catalase, mitochondrial (CATm), EC 1.11.1.21, 1.11.1.6
   2 Hydrogen peroxide -> 2 H2O + O2  (mitochondrion)

5. catalase (CATp), EC 1.11.1.21, 1.11.1.6
   2 Hydrogen peroxide -> 2 H2O + O2  (peroxisome)
   Genes: NM_001752.2

6. carbonate dehydratase (HCO3 equilibration reaction) (HCO3E), EC 4.2.1.1
   CO2 + H2O <-> H+ + Bicarbonate  (cytoplasm)
   Genes: NM_005181.2 or NM_001218.3 or NM_005182.2 or NM_012113.1 or NM_001014435.1 or NM_001738.1 or NM_001216.1 or NM_000717.2 or NM_206925.1 or NM_198584.1 or NM_000067.1

7. inorganic triphosphatase (PPA2), EC 3.6.1.25
   H2O + Inorganic triphosphate -> H+ + Phosphate + Diphosphate  (cytoplasm)

8. inorganic diphosphatase, endoplasmic reticulum (PPAer), EC 3.6.1.1
   H2O + Diphosphate -> H+ + 2 Phosphate  (endoplasmic_reticulum)
   Genes: NM_001081686.1 or NM_138387.2 or NM_000151.1 or NM_021176.1

9. propionyl-CoA synthetase, mitochondrial (PPSm)
   ATP + CoA + Propionate <-> AMP + Propanoyl-CoA (C3:0CoA) + Diphosphate  (mitochondrion)
   Genes: NM_032501.2

10. S-adenosyl-L-methionine methyltransferase (SAMMT_hypothetical)
   S-Adenosyl-L-methionine + 5,6,7,8-Tetrahydrofolate -> 5-Methyltetrahydrofolate + S-Adenosyl-L-homocysteine  (cytoplasm)

Genes: NM_001752.2, NM_005181.2, NM_001218.3, NM_005182.2, NM_012113.1, NM_001014435.1, NM_001738.1, NM_001216.1, NM_000717.2, NM_206925.1, NM_198584.1, NM_000067.1, NM_001081686.1, NM_138387.2, NM_000151.1, NM_021176.1, NM_032501.2